Mono-trans-poly-cis-polyprenyl-PP (cpd27527) in ModelSEED biochemistry

Synonyms: a mono-trans, poly-cis-polyisoprenyl diphosphate

MetaCyc Mono-trans-poly-cis-polyprenyl-PP

Formed in:
- Isopentenyldiphosphate + (2Z,6E)-Farnesyl diphosphate <=> PPi + Mono-trans-poly-cis-polyprenyl-PP (rxn22273, EC 2.5.1.88)
- Isopentenyldiphosphate + (2Z,6Z)-Farnesyl diphosphate <=> PPi + Mono-trans-poly-cis-polyprenyl-PP (rxn44509, EC 2.5.1.88)